Causal activity model. Organism: Schizosaccharomyces pombe.

1. 5-oxoprolinase (ATP-hydrolyzing) activity, enabled by oxp1 [biological aspect of ancestor: GO_REF:0000033]
   5-oxo-L-prolinate (located in cytosol) => L-glutamate(1-) (located in cytosol) [GO_REF:0000033, GO_REF:0000116]
   occurs in: cytosol [PMID 16823372]
   part of: glutathione metabolic process [GO_REF:0000033]
2. 5-oxoprolinase (ATP-hydrolyzing) activity, enabled by oxp2 [biological aspect of ancestor: GO_REF:0000033]
   5-oxo-L-prolinate (located in cytosol) => L-glutamate(1-) (located in cytosol) [GO_REF:0000033, GO_REF:0000116]
   occurs in: cytosol [PMID 16823372]
   part of: glutathione metabolic process [GO_REF:0000033]
3. glutathione-disulfide reductase (NADPH) activity, enabled by pgr1 [mutant phenotype: PMID 9287302]
   glutathione disulfide(2-) (located in mitochondrial matrix) => glutathionate(1-) (located in mitochondrial matrix) [PMID 9287302]
   occurs in: mitochondrion [PMID 16950927]
   part of: glutathione metabolic process [PMID 9287302]
4. glutamate-cysteine ligase regulator activity, enabled by gcs2 [biological aspect of ancestor, sequence orthology: GO_REF:0000024, GO_REF:0000033]
   occurs in: cytosol [PMID 16823372]
   part of: glutathione biosynthetic process [GO_REF:0000033]
   directly positively regulates (+) step 10 (gcs1 glutamate-cysteine ligase activity) [biological aspect of ancestor, sequence orthology: GO_REF:0000024, GO_REF:0000033]
5. cysteine synthase activity, enabled by cys11 [mutant phenotype: PMID 14981292, PMID 17482430]
   occurs in: mitochondrial matrix [GO_REF:0000111]
   part of: L-cysteine biosynthetic process [PMID 14981292, PMID 17482430]
   provides input for step 6 (protein L-cysteine transmembrane transporter activity) [mutant phenotype: PMID 14981292, PMID 17482430]
6. L-cysteine transmembrane transporter activity, enabled by protein
   occurs in: mitochondrial inner membrane
   output: L-cysteine zwitterion (located in cytosol)
   part of: L-cysteine transmembrane transport
7. glutathione specific gamma-glutamylcyclotransferase activity, enabled by ggg1 [evidence: GO_REF:0000116]
   L-cysteinylglycine zwitterion + 5-oxo-L-prolinate (located in cytosol) => glutathionate(1-) (located in cytosol) [GO_REF:0000116]
   occurs in: cytosol [PMID 16823372]
   part of: glutathione catabolic process [GO_REF:0000002, GO_REF:0000033]
8. glutathione gamma-glutamylcysteinyltransferase activity, enabled by pcs2 [direct assay, mutant phenotype: PMID 10368185, PMID 10369673]
   glutathionate(1-) (located in cytosol) + [Glu(-Cys)]n-Gly(1-) (located in cytosol) => phytochelatin (located in cytosol) [PMID 10368185, PMID 10369673, PMID 15052323]
   occurs in: cytosol [PMID 16823372]
   part of: phytochelatin biosynthetic process [PMID 10368185, PMID 10369673, PMID 19001374]
9. glutathione gamma-glutamate hydrolase, enabled by ggt1 [experimental: PMID 15052323]
   glutathionate(1-) (located in cytosol) => L-glutamate(1-) (located in cytosol) + L-cysteinylglycine zwitterion [PMID 15052323]
   part of: glutathione catabolic process [GO_REF:0000002, GO_REF:0000033]
10. glutamate-cysteine ligase activity, enabled by gcs1 [biological aspect of ancestor, mutant phenotype: GO_REF:0000033, PMID 8619315]
   L-glutamate(1-) (located in cytosol) + L-cysteine zwitterion (located in cytosol) => L-gamma-glutamyl-L-cysteinate(1-) (located in cytosol) [GO_REF:0000024, GO_REF:0000033]
   occurs in: cytosol [PMID 16823372]
   part of: glutathione biosynthetic process [GO_REF:0000033, PMID 7608113, PMID 8619315, PMID 9017391]
11. glutathione synthase activity, enabled by gsa1 [biological aspect of ancestor, direct assay, mutant phenotype: GO_REF:0000033, PMID 1958212, PMID 8192897, PMID 8914526]
   L-gamma-glutamyl-L-cysteinate(1-) (located in cytosol) + glycine zwitterion (located in cytosol) => glutathionate(1-) (located in cytosol) [GO_REF:0000033, PMID 1958212, PMID 8192897, PMID 8914526]
   occurs in: cytosol [GO_REF:0000033, PMID 16823372]
   part of: glutathione biosynthetic process [PMID 8914526]
12. glutathione transmembrane transporter activity, enabled by mtm1 [sequence orthology: GO_REF:0000024]
   glutathionate(1-) (located in cytosol) => glutathionate(1-) (located in mitochondrial matrix) [GO_REF:0000024, PMID 15052323]
   occurs in: mitochondrial inner membrane [GO_REF:0000051]
   part of: glutathione import into mitochondrion [GO_REF:0000024]
13. glutathione gamma-glutamate hydrolase, enabled by ggt2 [experimental: PMID 15920625]
   glutathionate(1-) (located in cytosol) => L-glutamate(1-) (located in cytosol) + L-cysteinylglycine zwitterion [PMID 15052323, PMID 15920625]
   part of: glutathione catabolic process [GO_REF:0000033]
14. metallopeptidase activity, enabled by dug2 [match to sequence model: GO_REF:0000050]
   L-cysteinylglycine zwitterion => S-substituted L-cysteine (located in cytosol) [GO_REF:0000050, GO_REF:0000116]
   part of: glutathione catabolic process [GO_REF:0000024]
15. metallodipeptidase activity, enabled by dug1 [sequence orthology: GO_REF:0000024]
   L-cysteinylglycine zwitterion => S-substituted L-cysteine (located in cytosol) + glycine zwitterion (located in cytosol) [GO_REF:0000024, GO_REF:0000116]
   occurs in: cytosol [PMID 16823372]
   part of: glutathione catabolic process [GO_REF:0000024]
16. cysteine-S-conjugate beta-lyase activity, enabled by cbl1 [evidence: GO_REF:0000116]
   S-substituted L-cysteine (located in cytosol) => pyruvate (located in cytosol) [GO_REF:0000116]
   occurs in: cytoplasm

Gene products: cbl1, cys11, dug1, dug2, gcs1, gcs2, ggg1, ggt1, ggt2, gsa1, mtm1, oxp1, oxp2, pcs2, pgr1

Model: glutathione biosynthetic process (GO:0006750), glutathione catabolic process (GO:0006751), phytochelatin biosynthetic process (GO:0046938) glutathione metabolic process (GO:0006749)